NECTIN1: pathway-derived functional interactions
Reactome functional interaction network. Organism: Homo sapiens.

NECTIN1 acts on [activation] CDH1, CTNNA1, CTNNB1, PTK2.
NECTIN1 is functionally linked, without direction, to [same complex, shared input] AFDN, CADM3, NECTIN3, NECTIN4.
NECTIN1 is functionally linked, without direction, to [same reaction] ITGAV, ITGB3, TLN1.
NECTIN1 is functionally linked, without direction, to [shared input] PVR.